SAM biosynthetic pathway from glucose in S
System metabolic engineering modification of Saccharomyces cerevisiae to increase SAM production. Liangzhuang Tan, et al. Bioresour Bioprocess. 2025 Dec;12(1). PMC11904041, F1

SAM biosynthetic pathway from glucose in S. cerevisiae. The orange background represents TCA cycle, while the blue background indicates the steps of SAM biosynthesis. Black solid arrows indicate native pathways, dashed arrows denote multistep reactions, red font arrows show gene knockout, and green font arrows represent gene overexpression

Text mining of the figure suggests these Homo sapiens genes: IK, DYRK3, AAT1, GPT, CFAP91, THRB, ACSL6, ACSL5, HCCS, ATP8A2, ADM2
